Relations of Homo sapiens PDK3 in Comparative Toxicogenomics Database, through Pathway Commons
Pathway Commons computed the links between genes from records about chemicals. Many just mean that two genes share a chemical or a treatment in the cited papers.

PDK3 has its expression controlled by NOG [PMID 27188386].
PDK3 has its state changed by ADIPOQ [PMID 19081562, 27156127]; AKR1C3 [PMID 19010312, 20036328, 27156127]; BMP15 [PMID 22366471, 27156127]; BMP2 [PMID 23313114, 27156127]; CGA [PMID 19501113, 20378682, 22451503, 27156127]; CGB3 [PMID 8263139, 18191855, 19368227, 20130263, 22429990, 22461451 and 2 more]; CGB5 [PMID 8263139, 18191855, 19368227, 20130263, 22429990, 22461451 and 2 more]; CGB8 [PMID 8263139, 18191855, 19368227, 20130263, 22429990, 22461451 and 2 more]; COMT [PMID 15288375, 27156127]; CYP19A1 [PMID 9435150, 16024248, 16030167, 16054388, 16569475, 21259292 and 4 more]; CYP1A1 [PMID 27156127, 31374317]; CYP2C19 [PMID 9714305, 27156127]; ESR1 [PMID 16061840, 27156127]; ESRRA [PMID 20351196, 27156127]; FGF8 [PMID 27156127]; FGF9 [PMID 22798350, 27156127]; FSHB [PMID 8263139, 17028438, 18535249, 19081562, 19501113, 22067323 and 12 more]; GDF9 [PMID 22366471, 27156127]; HSD17B1 [PMID 16054388, 18855374, 27156127]; HSD17B12 [PMID 16166196, 17280614, 17641292, 27156127]; HSD17B2 [PMID 16054388, 27156127]; HSD17B4 [PMID 16054388, 27156127]; HSD17B7 [PMID 16054388, 27156127]; IGF1 [PMID 17656051, 19081562, 21239528, 21315524, 22798350, 23152920 and 2 more]; IGF2 [PMID 24055520, 27156127].
PDK3 has its state changed by LHB [PMID 8263139, 19394185, 23433069, 27156127]; NAMPT [PMID 23315983, 27156127]; PRL [PMID 2943108, 12650681, 27156127]; SULT1E1 [PMID 27156127]; TGFB1 [PMID 18635743, 27156127]; TNF [PMID 16030167, 27156127].
PDK3 is affected by (+)-catechin [PMID 24763279]; 1,10-phenanthroline [PMID 19502547]; 17beta-estradiol [PMID 27156127]; 2,2',4,4'-Tetrabromodiphenyl ether [PMID 19095052]; AZD7545 [PMID 25404640]; CGP 52608 [PMID 28238834]; N(alpha)-methyl-L-tryptophan [PMID 31054353]; S-(1,2-dichlorovinyl)-L-cysteine [PMID 35811015]; Tramadol [PMID 27317026]; Vincristine [PMID 23649840]; acrolein [PMID 32699268]; all-trans-retinoic acid [PMID 33167477]; alpha-pinene [PMID 32699268]; aristolochic acid A [PMID 33212167]; atrazine [PMID 22378314]; benzo[a]pyrene [PMID 27901495]; bisphenol A [PMID 31601247]; calcitriol [PMID 21592394]; carbamazepine [PMID 25979313]; cyclosporin A [PMID 20106945, 25562108]; dimethylarsinous acid [PMID 23487506]; dioxygen [PMID 19502547, 36318118]; dorsomorphin [PMID 27188386]; doxorubicin [PMID 29803840]; fulvestrant [PMID 31601247].
PDK3 is affected by lipopolysaccharide [PMID 35811015]; methylarsonous acid [PMID 23487506]; nickel atom [PMID 24768652, 25583101]; niclosamide [PMID 36318118]; ochratoxin A [PMID 19287073]; ozone [PMID 32699268]; paracetamol [PMID 22230336, 25704631, 29067470]; perfluorononanoic acid [PMID 32588087]; phenylmercury acetate [PMID 26272509, 27188386]; potassium chromate [PMID 22714537]; quercetin [PMID 21632981]; silicon dioxide [PMID 25895662]; sodium arsenite [PMID 23648393]; sunitinib [PMID 31533062]; tapentadol [PMID 27317026]; testosterone [PMID 21592394]; thapsigargin [PMID 22378314]; tunicamycin [PMID 22378314]; valproic acid [PMID 23179753, 25979313, 28001369, 29154799]; volatile organic compound [PMID 32699268].
PDK3 is in a complex with ESR1; RORA.